SynGO synapse annotation of Rpl29
GO-CAM causal activity model. Organism: Mus musculus.
Rationale: 14/5/2018 Pim rule: NAS_CPLX_1 rationale: Polyribosomes are present in dendritic spines (PMID:12165474, electron microscopy). RL29 is a generally accepted constituent of the ribosome. No functions of RL29 are known independent from the ribosomal complex. Inference to term 'ribosome (GO:0005840)' part_of 'postsynapse (GO:0098794)' is trivial. C_ref CC: PMID:12165474 (dendritic spine head) P_inf CC: SynGO ID #604 P_inf CC additional: - Bayes et al.(2012), PMID:23071613, TableS1, prep:psd - Distler et al.(2014), PMID:25211037, Table S1, prep:synapse Complex membership: RL29 protein is a fixed member of the 60S ribosomal subunit complex. - Shown in crystal structure (PMID:28138070, see Fig.1, name: eL29) - GO annotations to 'structural constituent of ribosome' (ISO and IEA). Experimental description: Briefly adult mouse brains (2-16 months, 20 animals, 10 g wet weight) were homogenized ... p. 915
Gene products: Rpl29

Annotated activities:
1. activity of Rpl29 [author statement without traceable support: PMID 16452087]
   occurs in: ribosome (part of postsynapse) [PMID 16452087]